MNXR102252: Steroid 11-beta-hydroxylase

Reaction: H(+) (MNXM1) + 21-hydroxyprogesterone (MNXM730534) + 2 O2 (MNXM735438) + NADPH (MNXM738702) = NADP(+) (MNXM5) + aldosterone (MNXM728835) + 2 H2O (WATER)
Mass and charge balanced.

The same reaction in each source database:
- BiGG P45011B21m (Steroid 11-beta-hydroxylase): 2 H2O H2O + Nicotinamide adenine dinucleotide phosphate + Aldstrn c = H+ + Nicotinamide adenine dinucleotide phosphate - reduced + 2 O2 O2 + 11-Deoxycorticosterone
- VMH P45011B21m: 11-deoxycorticosterone + 2 O2 + h + Nicotinamide adenine dinucleotide phosphate - reduced => 2 Water + Nicotinamide adenine dinucleotide phosphate + aldosterone
